ST3GAL1 (Homo sapiens): relations recorded in Comparative Toxicogenomics Database
This database curates links between chemicals and genes. Its gene-to-gene pairs are inferred by rule, often only because both genes are linked to the same chemical, so the cited papers may not show a direct effect.

ST3GAL1 has its expression controlled by ESR2 [PMID 19059307, 20404318]; NOG [PMID 27188386]; TGFB1 [PMID 30165855].
ST3GAL1 is affected by 17beta-estradiol [PMID 14699072, 19484750, 19619570, 20404318, 20660070, 22574217 and 3 more]; 2,2',4,4',5,5'-hexachlorobiphenyl [PMID 34627992]; 2,3,7,8-tetrachlorodibenzodioxine [PMID 19619570, 21802500, 22903824]; 4-hydroxyphenyl retinamide [PMID 15958647, 28973697]; 8-Br-cAMP [PMID 22079614]; Arsenic [PMID 25304211]; BKM120 [PMID 36139627]; N(alpha)-methyl-L-tryptophan [PMID 31054353]; Resveratrol [PMID 19167446, 23557933]; Rosiglitazone [PMID 20847119]; aflatoxin B1 [PMID 19770486, 21641981]; all-trans-retinoic acid [PMID 21934132, 23830798]; aristolochic acid A [PMID 33212167]; benzene [PMID 19162166]; benzo[a]pyrene [PMID 19770486, 21802500, 22228805, 22610609, 26238291, 27901495]; benzo[a]pyrene diol epoxide I [PMID 20382639]; bis(2-ethylhexyl) phthalate [PMID 31163220]; bisphenol A [PMID 20678512, 25181051, 30816183, 30951980, 32145629, 32156529 and 3 more]; butanal [PMID 26079696]; cadmium dichloride [PMID 21457566]; cisplatin [PMID 27392435, 27594783]; copper(II) sulfate [PMID 19549813]; coumestrol [PMID 19167446]; cyclosporin A [PMID 25562108]; cytarabine [PMID 21198554].
ST3GAL1 is affected by disodium selenite [PMID 18175754]; dorsomorphin [PMID 27188386]; doxorubicin [PMID 29803840]; ethyl methanesulfonate [PMID 23649840]; lead diacetate [PMID 22839698]; lithocholic acid [PMID 21224350]; methotrexate [PMID 24449571]; methyl methanesulfonate [PMID 23649840]; nickel atom [PMID 24768652, 25583101]; panobinostat [PMID 26272509, 27188386]; phenobarbital [PMID 19159669, 23091169]; phenylmercury acetate [PMID 26272509, 27188386]; pioglitazone [PMID 20847119]; potassium chromate [PMID 22714537]; progesterone [PMID 20660070]; propanal [PMID 26079696]; raloxifene hydrochloride [PMID 19059307]; silicon dioxide [PMID 25895662]; sotorasib [PMID 36139627]; tamoxifen [PMID 19059307]; tert-butyl hydroperoxide [PMID 20847119]; trametinib [PMID 36139627]; troglitazone [PMID 20847119]; zinc protoporphyrin [PMID 22839698].